D-GLUTAMYL-PEPTIDE (cpd26816) in ModelSEED biochemistry

formula C5H9N2O3R, charge 0; SMILES *NC(=O)CC[C@@H]([NH3+])C(=O)[O-]

Synonyms: a 5-D-glutamyl-[peptide]; a gamma-D-glutamyl-[peptide]

MetaCyc D-GLUTAMYL-PEPTIDE

Consumed in:
- D-Glutamine + D-GLUTAMYL-PEPTIDE <=> NH3 + 5-GLUTAMYL-D-GLUTAMYL-PEPTIDE (rxn17488, EC 2.3.2.1)
- D-Glutamine + D-GLUTAMYL-PEPTIDE <=> NH3 (rxn44230)